Organism: Staphylococcus aureus (strain MRSA252)

Member: Pyridoxal 5'-phosphate synthase subunit PdxS, gene pdxS (SAR0522), UniProt Q6GJF0, EC 4.3.3.6
  aldehydo-D-ribose 5-phosphate + D-glyceraldehyde 3-phosphate + L-glutamine = pyridoxal 5'-phosphate + L-glutamate + phosphate + 3 H2O + H(+) [RHEA:31507]
  Evidence for the pathway: by sequence model
Member: Pyridoxal 5'-phosphate synthase subunit PdxT, gene pdxT (SAR0523), UniProt Q6GJE9, EC 4.3.3.6, 3.5.1.2
  aldehydo-D-ribose 5-phosphate + D-glyceraldehyde 3-phosphate + L-glutamine = pyridoxal 5'-phosphate + L-glutamate + phosphate + 3 H2O + H(+) [RHEA:31507]
  L-glutamine + H2O = L-glutamate + NH4(+) [RHEA:15889]
  Evidence for the pathway: by sequence model

Pathway: pyridoxal 5'-phosphate biosynthesis (cofactor biosynthesis) in Staphylococcus aureus (strain MRSA252).
